Reactions and enzymes of one metabolic pathway
1. GDP-alpha-D-mannose + 1-phosphatidyl-1D-myo-inositol = GDP + 2-O-(alpha-D-mannosyl)-1-phosphatidyl-1D-myo-inositol
   enzyme: phosphatidyl-myo-inositol alpha-mannosyltransferase (EC 2.4.1.345)
   note: natural substrates
   ids: MetaCyc 2.4.1.57-RXN; BRENDA BR52058,BS439539
2. GDP-alpha-D-mannose + 2-O-(6-O-acyl-alpha-D-mannosyl)-1-phosphatidyl-1D-myo-inositol = GDP + 2-O-(6-O-acyl-alpha-D-mannosyl)-6-O-alpha-D-mannosyl-1-phosphatidyl-1D-myo-inositol
   enzyme: phosphatidyl-myo-inositol dimannoside synthase (EC 2.4.1.346)
   note: natural substrates, generic
   ids: MetaCyc RXN-18610; BRENDA BR52060
3. GDP-alpha-D-mannose + 2-O-alpha-D-mannosyl-1-phosphatidyl-1D-myo-inositol = GDP + 2,6-di-O-alpha-D-mannosyl-1-phosphatidyl-1D-myo-inositol
   enzyme: phosphatidyl-myo-inositol dimannoside synthase (EC 2.4.1.346)
   note: natural substrates
   ids: MetaCyc RXN-18607; BRENDA BR52637
4. GDP-alpha-D-mannose + 2-O-(6-O-acyl-alpha-D-mannosyl)-6-O-(alpha-D-mannosyl)-1-phosphatidyl-1D-myo-inositol = 2-O-(6-O-acyl-alpha-D-mannosyl)-6-O-[alpha-D-mannosyl-(1rarr6)-alpha-D-mannosyl]-1-phosphatidyl-1D-myo-inositol + GDP + H+
   enzyme:  (EC 2.4.1.M20)
   note: natural substrates, generic
   ids: MetaCyc RXN-18680
5. trans,octacis-decaprenyl phosphate + GDP-alpha-D-mannose = trans,octacis-decaprenylphospho-beta-D-mannose + GDP
   enzyme:  (EC 2.4.1.M22)
   note: natural substrates
   ids: MetaCyc RXN-18684
6. an acyl-CoA + 2,6-di-O-alpha-D-mannosyl-1-phosphatidyl-1D-myo-inositol = CoA + 2-O-(6-O-acyl-alpha-D-mannosyl)-6-O-alpha-D-mannosyl-1-phosphatidyl-1D-myo-inositol
   enzyme: phosphatidylinositol dimannoside acyltransferase (EC 2.3.1.265)
   note: natural substrates, generic
   ids: MetaCyc RXN-18609; BRENDA BR52164
7. an acyl-CoA + 2-O-alpha-D-mannosyl-1-phosphatidyl-1D-myo-inositol = CoA + 2-O-(6-O-acyl-alpha-D-mannosyl)-1-phosphatidyl-1D-myo-inositol
   enzyme: phosphatidylinositol dimannoside acyltransferase (EC 2.3.1.265)
   note: natural substrates, generic
   ids: MetaCyc RXN-18608; BRENDA BR52165
8. trans,octacis-decaprenylphospho-beta-D-mannose + 2-O-(6-O-acyl-alpha-D-mannosyl)-6-O-[alpha-D-mannosyl-(1rarr6)-alpha-D-mannosyl]-1-phosphatidyl-1D-myo-inositol = 2-O-(6-O-acyl-alpha-D-mannosyl)-6-O-[alpha-D-mannosyl-(1rarr6)-alpha-D-mannosyl-(1rarr6)-alpha-D-mannosyl]-1-phosphatidyl-1D-myo-inositol + trans,octacis-decaprenyl phosphate + H+
   enzyme:  (EC 2.4.1.M24)
   note: natural substrates, generic
   ids: MetaCyc RXN-18681
9. trans,octacis-decaprenylphospho-beta-D-mannose + 2-O-(6-O-acyl-alpha-D-mannosyl)-6-O-[alpha-D-mannosyl-(1rarr6)-alpha-D-mannosyl-(1rarr6)-alpha-D-mannosyl]-1-phosphatidyl-1D-myo-inositol = 2-O-(6-O-acyl-alpha-D-mannosyl)-6-O-[alpha-D-mannosyl-(1rarr2)-alpha-D-mannosyl-(1rarr6)-alpha-D-mannosyl-(1rarr6)-alpha-D-mannosyl]-1-phosphatidyl-1D-myo-inositol + trans,octacis-decaprenyl phosphate + H+
   enzyme:  (EC 2.4.1.M23)
   note: natural substrates, generic
   ids: MetaCyc RXN-18682
10. trans,octacis-decaprenylphospho-beta-D-mannose + 2-O-(6-O-acyl-alpha-D-mannosyl)-6-O-[alpha-D-mannosyl-(1rarr2)-alpha-D-mannosyl-(1rarr6)-alpha-D-mannosyl-(1rarr6)-alpha-D-mannosyl]-1-phosphatidyl-1D-myo-inositol = 2-O-(6-O-acyl-alpha-D-mannosyl)-6-O-[alpha-D-mannosyl-(1rarr2)-alpha-D-mannosyl-(1rarr2)-alpha-D-mannosyl-(1rarr6)-alpha-D-mannosyl-(1rarr6)-alpha-D-mannosyl]-1-phosphatidyl-1D-myo-inositol + trans,octacis-decaprenyl phosphate + H+
   enzyme:  (EC 2.4.1.M21)
   note: natural substrates, generic
   ids: MetaCyc RXN-18683
Gene names in square brackets are Swiss-Prot proteins with that EC number.

Pathway: phosphatidylinositol mannoside biosynthesis (MetaCyc pathway; reactions matched in BKMS-react)